UDP-N-acetyl-alpha-D-glucosamine biosynthesis in Caenorhabditis elegans

Class: Nucleotide-sugar biosynthesis

Sub-pathway: N-acetyl-alpha-D-glucosamine 1-phosphate from alpha-D-glucosamine 6-phosphate (route I)
Step 1 of 2: Glucosamine 6-phosphate N-acetyltransferase, gene gna-1, UniProt Q17427, EC 2.3.1.4
  D-glucosamine 6-phosphate + acetyl-CoA = N-acetyl-D-glucosamine 6-phosphate + CoA + H(+) [RHEA:10292]

Sub-pathway: UDP-N-acetyl-alpha-D-glucosamine from N-acetyl-alpha-D-glucosamine 1-phosphate
Step 1 of 1: Probable UDP-N-acetylglucosamine pyrophosphorylase, gene C36A4.4, UniProt Q18493, EC 2.7.7.23
  N-acetyl-alpha-D-glucosamine 1-phosphate + UTP + H(+) = UDP-N-acetyl-alpha-D-glucosamine + diphosphate [RHEA:13509]
  Location: Cytoplasm

Sub-pathway: alpha-D-glucosamine 6-phosphate from D-fructose 6-phosphate
Step 1 of 1: Glucosamine-6-phosphate deaminase, gene T03F6.3, UniProt Q9XVJ2, EC 3.5.99.6
  alpha-D-glucosamine 6-phosphate + H2O = beta-D-fructose 6-phosphate + NH4(+) [RHEA:12172]
  Location: Cytoplasm
  Function: Catalyzes the reversible conversion of alpha-D-glucosamine 6-phosphate (GlcN-6P) into beta-D-fructose 6-phosphate (Fru-6P) and ammonium ion, a regulatory reaction step in de novo uridine diphosphate-N-acetyl-alpha-D-glucosamine (UDP-GlcNAc) biosynthesis via hexosamine pathway.
  Evidence for the pathway: by similarity
